# One Carbon Pool by Folate (SMP0001750, PW001735)

Organism: Escherichia coli
Category: Metabolite Pathway / Metabolic

## Summary
Dihydrofolic acid, a product of the folate biosynthesis pathway, can be metabolized by multiple enzymes. Dihydrofolic acid can be reduced by a NADP-driven dihydrofolate reductase resulting in a NADPH, hydrogen ion and folic acid. Dihydrofolic acid can also be reduced by an NADPH-driven dihydrofolate reductase resulting in a NADP and a tetrahydrofolic acid. Folic acid can also produce a tetrahydrofolic acid through a NADPH-driven dihydrofolate reductase. Dihydrofolic acid also interacts with 5-thymidylic acid through a thymidylate synthase resulting in the release of dUMP and 5,10-methylene-THF Tetrahydrofolic acid can be converted into 5,10-methylene-THF through two different reversible reactions. Tetrahydrofolic acid interacts with a S-Aminomethyldihydrolipoylprotein through a aminomethyltransferase resulting in the release of ammonia, a dihydrolipoylprotein and 5,10-Methylene-THF Tetrahydrofolic acid interacts with L-serine through a glycine hydroxymethyltransferase resulting in a glycine, water and 5,10-Methylene-THF. The compound 5,10-methylene-THF reacts with an NADPH dependent methylenetetrahydrofolate reductase [NAD(P)H] resulting in NADP and 5-Methyltetrahydrofolic acid. This compound interacts with homocysteine through a methionine synthase resulting in L-methionine and tetrahydrofolic acid. Tetrahydrofolic acid can be metabolized into 10-formyltetrahydrofolate through 4 different enzymes: 1.- Tetrahydrofolic acid interacts with FAICAR through a phosphoribosylaminoimidazolecarboxamide formyltransferase resulting in a 1-(5'-Phosphoribosyl)-5-amino-4-imidazolecarboxamide and a 10-formyltetrahydrofolate 2.-Tetrahydrofolic acid interacts with 5'-Phosphoribosyl-N-formylglycinamide through a phosphoribosylglycinamide formyltransferase 2 resulting in a Glycineamideribotide and a 10-formyltetrahydrofolate 3.-Tetrahydrofolic acid interacts with Formic acid through a formyltetrahydrofolate hydrolase resulting in water and a 10-formyltetrahydrofolate 4.-Tetrahydrofolic acid interacts with N-formylmethionyl-tRNA(fMet) through a 10-formyltetrahydrofolate:L-methionyl-tRNA(fMet) N-formyltransferase resulting in a L-methionyl-tRNA(Met) and a 10-formyltetrahydrofolate 10-formyltetrahydrofolate can interact with a hydrogen ion through a bifunctional 5,10-methylene-tetrahydrofolate dehydrogenase resulting in water and 5,10-methenyltetrahydrofolic acid. Tetrahydrofolic acid can be metabolized into 5,10-methenyltetrahydrofolic acid by reacting with a 5'-phosphoribosyl-a-N-formylglycineamidine through a phosphoribosylglycinamide formyltransferase 2 resulting in water, glycineamideribotide and 5,10-methenyltetrahydrofolic acid. The latter compound can either interact with water through an aminomethyltransferase resulting in a N5-Formyl-THF, or it can interact with a NADPH driven bifunctional 5,10-methylene-tetrahydrofolate dehydrogenase resulting in a NADP and 5,10-Methylene THF.

## Steps
1. 5-Thymidylic acid + Dihydrofolic acid => 5,10-Methylene-THF + dUMP; enzyme: Thymidylate synthase (thyA); EC 2.1.1.45; in Cytosol
2. Hydrogen Ion + 5,10-Methylene-THF + NADPH => 5-Methyltetrahydrofolic acid + NADP; enzyme: 5,10-methylenetetrahydrofolate reductase (metF); EC 1.5.1.20; in Cytosol
3. 5-Methyltetrahydrofolic acid + Homocysteine => Tetrahydrofolic acid + L-Methionine; enzyme: Methionine synthase (metH); EC 2.1.1.13; in Cytosol
4. Formic acid + Tetrahydrofolic acid => Water + 10-Formyltetrahydrofolate; enzyme: Formyltetrahydrofolate deformylase (purU); EC 3.5.1.10; in Cytosol
5. 10-Formyltetrahydrofolate => N5-Formyl-THF
6. Hydrogen Ion + 10-Formyltetrahydrofolate <=> 5,10-Methenyltetrahydrofolic acid + Water; enzyme: Bifunctional protein folD (folD); in Cytosol
7. 5,10-Methenyltetrahydrofolic acid + Water => N5-Formyl-THF; enzyme: Aminomethyltransferase (gcvT); EC 2.1.2.10; in Cytosol
8. 5,10-Methenyltetrahydrofolic acid + NADPH => 5,10-Methylene-THF + NADP; enzyme: Bifunctional protein folD (folD); EC 1.5.1.5
9. 10-Formyltetrahydrofolate + 4-Amino-4-deoxy-L-arabinose => UDP-4-Deoxy-4-formamido-β-L-arabinose + Tetrahydrofolate; enzyme: UDP-L-Ara4N formyltransferase / UDP-GlcA C-4"-decarboxylase (arnA)
10. Tetrahydrofolic acid + N-formylmethionyl-tRNA(fMet) => L-Methionyl-tRNA(Met) + 10-Formyltetrahydrofolate; enzyme: Methionyl-tRNA formyltransferase (fmt); EC 2.1.2.9; in Cytosol
11. Tetrahydrofolic acid + 5'-Phosphoribosyl-N-formylglycinamide => Glycineamideribotide + 10-Formyltetrahydrofolate; enzyme: Phosphoribosylglycinamide formyltransferase 2 (purT); EC 2.1.2.-; in Cytosol
12. Tetrahydrofolic acid + L-Serine <=> Glycine + 5,10-Methylene-THF + Water; enzyme: Serine hydroxymethyltransferase (glyA); EC 2.1.2.1; in Cytosol
13. Tetrahydrofolic acid + FAICAR => 1-(5'-Phosphoribosyl)-5-amino-4-imidazolecarboxamide + 10-Formyltetrahydrofolate; enzyme: Bifunctional purine biosynthesis protein purH (purH); in Cytosol
14. Tetrahydrofolic acid + S-Aminomethyldihydrolipoylprotein; <=> Ammonia + dihydrolipoylprotein + 5,10-Methylene-THF; enzyme: Aminomethyltransferase (gcvT); EC 2.1.2.10; in Cytosol
15. Tetrahydrofolic acid + 5'-phosphoribosyl-a-N-formylglycineamidine => 5,10-Methenyltetrahydrofolic acid + Water + Glycineamideribotide; enzyme: Phosphoribosylglycinamide formyltransferase 2 (purT); EC 2.1.2.-
16. Dihydrofolic acid + NADP => Hydrogen Ion + Folic acid + NADPH; enzyme: Dihydrofolate reductase (folA); EC 1.5.1.3; in Cytosol
17. 2 Hydrogen Ion + Folic acid + 2 NADPH => Tetrahydrofolic acid + 2 NADP; enzyme: Dihydrofolate reductase (folA); EC 1.5.1.3; in Cytosol
18. Dihydrofolic acid + Hydrogen Ion + NADPH => Tetrahydrofolic acid + NADP; enzyme: Dihydrofolate reductase (folA); EC 1.5.1.3; in Cytosol

## Linked pathways
Folate Biosynthesis (SMP0000925) via Dihydrofolic acid

## Proteins
Methionine synthase (metH, P13009); S-Aminomethyldihydrolipoylprotein;; Aminomethyltransferase (gcvT, P27248); Bifunctional purine biosynthesis protein purH (purH, P15639); 5,10-methylenetetrahydrofolate reductase (metF, P0AEZ1); Serine hydroxymethyltransferase (glyA, P0A825); Dihydrofolate reductase (folA, P0ABQ4); Thymidylate synthase (thyA, P0A884); dihydrolipoylprotein; Phosphoribosylglycinamide formyltransferase 2 (purT, P33221); Bifunctional polymyxin resistance protein ArnA (arnA, P77398); Methionyl-tRNA formyltransferase (fmt, P23882); Bifunctional protein folD (folD, P24186); Formyltetrahydrofolate deformylase (purU, P37051)

## Metabolites
1-(5'-Phosphoribosyl)-5-amino-4-imidazolecarboxamide; 10-Formyltetrahydrofolate; 4-Amino-4-deoxy-L-arabinose; 5'-Phosphoribosyl-N-formylglycinamide; 5'-phosphoribosyl-a-N-formylglycineamidine; 5,10-Methenyltetrahydrofolic acid; 5,10-Methylene-THF; 5-Methyltetrahydrofolic acid; 5-Thymidylic acid; Ammonia; Dihydrofolic acid; FAICAR; Folic acid; Formic acid; Glycine; Glycineamideribotide; Homocysteine; Hydrogen Ion; L-Methionine; L-Serine; N5-Formyl-THF; NADP; NADPH; Tetrahydrofolate; Tetrahydrofolic acid; UDP-4-Deoxy-4-formamido-β-L-arabinose; Water; dUMP

## References
PMID 2985605, PMID 14617668, PMID 14114858, PMID 1548226, PMID 4304228, PMID 8304179, PMID 1418677, PMID 9449266, PMID 8117714, PMID 9097040, PMID 9278503, PMID 1748668, PMID 16738553, PMID 11706007